Drug: Eltanexor (USAN/INN)
KEGG drug D11499

[Properties]
Formula: C17H10F6N6O
Exact mass: 428.0820
Mol weight: 428.29

[Efficacy]
Antineoplastic, Nuclear export inhibitor

[Targets]
XPO1

[Pathways of the targets]
Nucleocytoplasmic transport (hsa03013)

[Classification]
Target-based classification of drugs > Transporters > Other transporters > Channels and pores (TC:1) > XPO1

[Cross-references]
CAS: 1642300-52-4
PubChem: 384585475
